Caption: Pentose phosphate pathway.
Paper: Metabolic features of clear-cell renal cell carcinoma: mechanisms and clinical implications. Jehonathan H. Pinthus, et al. Can Urol Assoc J. 2011 Aug;5(4):274-282. PMC3147044, F2
Pathway figure: Pentose phosphate pathway
